Caption: Natural xylose metabolic pathway described in different microorganisms
Paper: Unsilencing a cryptic xylose metabolic pathway in Rhodococcus jostii RHA1 for efficient lipid production from lignocellulosic biomass. Miguel G. Acedos, et al. J Biol Eng. 2025;19(NA). PMC11998424, F1
Pathway figure: Unsilencing a cryptic xylose metabolic pathway in Rhodococcus jostii RHA1 for efficient lipid production from lignocellulosic biomass
